# Desmoplastic small round cell tumor
KEGG disease H01985
Category: Cancer

Desmoplastic small round cell tumor (DSRCT) is a rare tumor typically involving peritoneum. The concept of DSRCT as a distinct tumor has been strengthened by association with a specific chromosomal abnormality, t(11;22)(p13;q12) that involves the EWSR1 and WT1 genes. EWSR1 encodes the EWS protein which is a member of the FET family of RNA-binding proteins, while WT1 encodes a zinc-finger transcription factor. Several transcriptional targets of the EWSR1-WT1 chimera have been identified such as Platelet Derived Growth Factor A (PDGFA), IL2 receptor-beta, Myeloid Leukemia Factor 1 (MLF1) or Insulin-like Growth Factor 1 receptor (IGF1-R). Somatic MET and PIK3CA mutations have also been identified.

Genes:
  EWSR1-WT1 (translocation) (WT1 transcription factor)
  MET (mutation) (MET proto-oncogene, receptor tyrosine kinase)
  PIK3CA (mutation) (phosphatidylinositol-4,5-bisphosphate 3-kinase catalytic subunit alpha)

Classification:
  Human diseases in ICD-11 classification > 02 Neoplasms > Malignant neoplasms, except primary neoplasms of lymphoid, haematopoietic, central nervous system or related tissues > Malignant neoplasms, stated or presumed to be primary, of specified sites, except of lymphoid, haematopoietic, central nervous system or related tissues > Malignant mesenchymal neoplasms > 2B5K  Unspecified malignant soft tissue tumours or sarcomas of bone or articular cartilage of other or unspecified sites

Cross-references:
  ICD-11: 2B5K
  ICD-10: C49.9
  MeSH: D058405

References:
  Zhang PJ et al. Immunophenotype of desmoplastic small round cell tumors as detected in cases with EWS-WT1 gene fusion product. Mod Pathol 16:229-35 (2003) doi:10.1097/01.MP.0000056630.76035.F3
  Gerald WL et al. Clinical, pathologic, and molecular spectrum of tumors associated with t(11;22)(p13;q12): desmoplastic small round-cell tumor and its variants. J Clin Oncol 16:3028-36 (1998) PMID:9738572
  Dufresne A et al. Desmoplastic small round cell tumor: current management and recent findings. Sarcoma 2012:714986 (2012) doi:10.1155/2012/714986
  Negri T et al. New transcriptional-based insights into the pathogenesis of desmoplastic small round cell tumors (DSRCTs). Oncotarget 8:32492-32504 (2017) doi:10.18632/oncotarget.16477
  Jiang Y et al. Novel secondary somatic mutations in Ewing's sarcoma and desmoplastic small round cell tumors. PLoS One 9:e93676 (2014) doi:10.1371/journal.pone.0093676
